Organism: Methylibium petroleiphilum (strain ATCC BAA-1232 / LMG 22953 / PM1)

Sub-pathway: AMP from ADP
Step 1 of 1: Adenylate kinase, gene adk (Mpe_A2488), UniProt A2SIQ4, EC 2.7.4.3
  AMP + ATP = 2 ADP [RHEA:12973]
  Location: Cytoplasm
  Function: Catalyzes the reversible transfer of the terminal phosphate group between ATP and AMP. Plays an important role in cellular energy homeostasis and in adenine nucleotide metabolism.
  Evidence for the pathway: by sequence model

Sub-pathway: AMP from adenine
Step 1 of 1: Adenine phosphoribosyltransferase, gene apt (Mpe_A3812), UniProt A2SMH6, EC 2.4.2.7
  AMP + diphosphate = 5-phospho-alpha-D-ribose 1-diphosphate + adenine [RHEA:16609]
  Location: Cytoplasm
  Evidence for the pathway: by sequence model

Pathway: AMP biosynthesis via salvage pathway (purine metabolism) in Methylibium petroleiphilum (strain ATCC BAA-1232 / LMG 22953 / PM1).
